Regulon: LexA regulon
Organism: Xanthobacter autotrophicus Py2
Source: RegPrecise 3
Regulator type: Transcription factor
Regulation mode: repressor
Size: 14 genes in 10 operons
Method: comparative genomics reconstruction; positions are relative to the first gene's start codon
Biological process: SOS response
Effector: DNA damage
Regulator family: LexA
Regulator locus tag: Xaut_4371
Regulog: LexA - Rhizobiales

Regulated operons:
Operon imuA-imuB-dnaE2
  Site: GAACAAAAGAGGAAC at -18 (score 0.7)
  imuA (Xaut_3470): Predicted RecA/RadA recombinase
  imuB (Xaut_3469): DNA polymerase-like protein PA0670
  dnaE2 (Xaut_3468): DNA polymerase III alpha subunit (EC 2.7.7.7)
Operon ssb
  Sites: GAACATATCAGGAAC at -252 (score 1.2); GAACACATCATGAAC at -151 (score 1.7)
  ssb (Xaut_4316): Single-stranded DNA-binding protein
Operon lexA
  Sites: GAACACAAAAGGAAC at -77 (score 1.1); GTTCATGATTTGTTT at -51 (score 5.2)
  lexA (Xaut_4371): SOS-response repressor and protease LexA (EC 3.4.21.88)
Operon uvrA
  Site: GTTCCTGATATGTTC at -291 (score 5.2)
  uvrA (Xaut_4315): Excinuclease ABC subunit A
Operon PF04055
  Site: GTTCTTGTTTCGTTC at -40 (score 5.4)
  PF04055 (Xaut_1946): Radical SAM domain protein
Operon imuA-imuB-dnaE2
  Site: GAACAAATAAAGAAC at -63 (score 0.8)
  imuA (Xaut_0810): Predicted RecA/RadA recombinase
  imuB (Xaut_0809): DNA polymerase-like protein PA0670
  dnaE2 (Xaut_0808): DNA polymerase III alpha subunit (EC 2.7.7.7)
Operon recA
  Sites: GAACATATTGCGAAC at -80 (score 1.6); GAACAAAGCATGTAC at -62 (score 1.6)
  recA (Xaut_4080): Recombinase A
Operon parE
  Site: GTTTCCGTTCTGTTC at -108 (score 4.6)
  parE (Xaut_4757): Topoisomerase IV subunit B (EC 5.99.1.-)
Operon yifB
  Site: GTTCCGCTTTCGTTC at -75 (score 4.8)
  yifB (Xaut_0335): Conserved hypothetical protein
Operon rmuC
  Site: GTTCGCTGTTTGTTC at -42 (score 4.9)
  rmuC (Xaut_3306): DNA recombination protein RmuC
